# YIP Superfamily (Transporter Classification Database)

These proteins usually have 4 - 6 TMSs and function in intracellular protein trafficking in eukaryotes and as protein chaparone proteins in prokaryotes.
9.B.29 - The 4-5 TMS Putative Chaperone (4-5PC) Family
9.B.135 - The Membrane Trafficking Yip (Yip) Family